RHEA:65292: acetone carboxylase

Enzyme classification: EC 6.4.1.6, acetone carboxylase
Equation: butan-2-one + hydrogencarbonate + 2 ATP + 3 H2O = 3-oxopentanoate + 2 AMP + 4 phosphate + 4 H(+)
Participants:
- butan-2-one: CHEBI:28398; formula C4H8O, charge 0; SMILES CCC(C)=O
- hydrogencarbonate: CHEBI:17544; formula CHO3, charge -1; SMILES O=C([O-])O
- 2 x ATP [ATP(4−)]: CHEBI:30616; formula C10H12N5O13P3, charge -4; SMILES Nc1ncnc2c1ncn2[C@@H]1O[C@H](COP(=O)([O-])OP(=O)([O-])OP(=O)([O-])[O-])[C@@H](O)[C@H]1O
- 3 x H2O [water]: CHEBI:15377; formula H2O, charge 0; SMILES O
- 3-oxopentanoate: CHEBI:20177; formula C5H7O3, charge -1; SMILES CCC(=O)CC(=O)[O-]
- 2 x AMP [adenosine 5'-monophosphate(2−)]: CHEBI:456215; formula C10H12N5O7P, charge -2; SMILES Nc1ncnc2c1ncn2[C@@H]1O[C@H](COP(=O)([O-])[O-])[C@@H](O)[C@H]1O
- 4 x phosphate [hydrogenphosphate]: CHEBI:43474; formula HO4P, charge -2; SMILES O=P([O-])([O-])O
- 4 x H(+) [hydron]: CHEBI:15378; formula H, charge 1; SMILES [H+]
Reaction SMILES (left to right): CCC(C)=O.O=C([O-])O.NC1=NC=NC2=C1N=CN2[C@@H]1O[C@H](COP(=O)([O-])OP(=O)([O-])OP(=O)([O-])[O-])[C@@H](O)[C@H]1O.NC1=NC=NC2=C1N=CN2[C@@H]1O[C@H](COP(=O)([O-])OP(=O)([O-])OP(=O)([O-])[O-])[C@@H](O)[C@H]1O.[H]O[H].[H]O[H].[H]O[H]>>CCC(=O)CC(=O)[O-].NC1=NC=NC2=C1N=CN2[C@@H]1O[C@H](COP(=O)([O-])[O-])[C@@H](O)[C@H]1O.NC1=NC=NC2=C1N=CN2[C@@H]1O[C@H](COP(=O)([O-])[O-])[C@@H](O)[C@H]1O.O=P([O-])([O-])O.O=P([O-])([O-])O.O=P([O-])([O-])O.O=P([O-])([O-])O.[H+].[H+].[H+].[H+]
Status: approved, chemically balanced.
Cross-references: MetaCyc RXN-17566

Literature: PMID:9237998, PMID:22020645
